enviPath rule secondary Amine + Methylammonium derivative + primary Amine + tertiary Amine > Amine + Aldehyde or Ketone + Trimethylamine + Aldehyde or Ketone + Aldehyde or Ketone + secondary Amine + Aldehyde or Ketone: [#6:7]-[#6:2]([H])[N;X4+:1]([#6:4]([H])([H])([H]))([#6:5]([H])([H])([H]))[#6:6]([H])([H])([H])>>[#6:7]-[#6:2]=O.[#6:5]([H])([H])([H])-[#7;X3:1](-[#6:4]([H])([H])([H]))-[#6:6]([H])([H])([H])

[#6:7]-[#6:2]([H])[N;X4+:1]([#6:4]([H])([H])([H]))([#6:5]([H])([H])([H]))[#6:6]([H])([H])([H])
[#6:7]-[#6:2]=O.[#6:5]([H])([H])([H])-[#7;X3:1](-[#6:4]([H])([H])([H]))-[#6:6]([H])([H])([H])